Target: FOXA3
Organism: Homo sapiens
Identifier: P55318
Protein name: Hepatocyte nuclear factor 3-gamma

Regulation collected from pathway and interaction resources:
Transcription factors without a cited paper, each regulates transcription of FOXA3: HNF4A [ARACNe-GTEx, KEGG, PAZAR, DoRothEA confidence D]
Binding partners, no direction known: HNF1A [KEGG]; TCF7 [KEGG]

Intercellular roles and location: intracellular